MNXR199619: glycosylceramidase

Reaction: phlorizin + H2O = D-glucose + phloretin
Mass and charge balanced.
Compounds:
- phlorizin (MNXM12641; chebi:8113), C21H24O10, charge 0, SMILES O=C(CCC1=CC=C(O)C=C1)C1=C(O)C=C(O)C=C1O[C@@H]1O[C@H](CO)[C@@H](O)[C@H](O)[C@H]1O
- H2O (WATER; mnx:WATER), H2O, charge 0, SMILES [H]O[H]
- D-glucose (MNXM1364061; chebi:4167), C6H12O6, charge 0, SMILES OC[C@H]1OC(O)[C@H](O)[C@@H](O)[C@@H]1O
- phloretin (MNXM3336; chebi:17276), C15H14O5, charge 0, SMILES O=C(CCC1=CC=C(O)C=C1)C1=C(O)C=C(O)C=C1O
EC numbers: 3.2.1.62 (glycosylceramidase)

The same reaction in each source database:
- MetaCyc RXN-22887: phlorizin + H2O + H+ => phloretin + D-glucopyranose
